Pathway: fatty acid biosynthesis
Organism: Streptococcus gordonii (strain Challis / ATCC 35105 / BCRC 15272 / CH1 / DL1 / V288)

Class: Lipid metabolism

Member: Beta-ketoacyl-[acyl-carrier-protein] synthase III, gene fabH (SGO_1698), UniProt A8AYW5, EC 2.3.1.180
  malonyl-[ACP] + acetyl-CoA + H(+) = 3-oxobutanoyl-[ACP] + CO2 + CoA [RHEA:12080]
  Location: Cytoplasm
  Function: Catalyzes the condensation reaction of fatty acid synthesis by the addition to an acyl acceptor of two carbons from malonyl-ACP. Catalyzes the first condensation reaction which initiates fatty acid synthesis and may therefore play a role in governing the total rate of fatty acid production. Possesses both acetoacetyl-ACP synthase and acetyl transacylase activities. Its substrate specificity determines the biosynthesis of branched-chain and/or straight-chain of fatty acids.
  Evidence for the pathway: by sequence model
